ModelSEED biochemistry: transport reactions without an EC number (part 8 of 32)

5116 reactions.

H+ [outside] + Xanthosine [outside] <=> H+ [inside] + Xanthosine [inside]
  TRANS-RXN-31.cp, rxn09381; MetaCyc TRANS-RXN-31; BiGG U178, XTSNt2, XTSNt2i, XTSNt2r, XTSNt2rpp; Rhea 28939, 28940, 28941, 28942; also called Transport of xanthosine; Xanthosine transport via proton symport; xanthosine transport in via proton symport; xanthosine:proton symport; obsolete duplicate of rxn05680
Xanthosine [inside] <=> Xanthosine [outside]
  xanthosine transport via diffusion (extracellular to periplasm), rxn09382; BiGG XTSNtex; also called xanthosine transport via diffusion
H2O [inside] + ATP [inside] + Xylose [outside] => ADP [inside] + Phosphate [inside] + H+ [inside] + Xylose [inside]
  D-xylose transport via ABC system (periplasm), rxn09383; dG'0 -6.3 +/- 0.1 kcal/mol (eQuilibrator); BiGG XYLabc, XYLabcpp; Rhea 29899, 29900, 29901, 29902; also called D-Xylose-ABC transport; D-xylose transport via ABC system; obsolete duplicate of rxn05167
H+ [outside] + Xylose [outside] <=> H+ [inside] + Xylose [inside]
  D-xylose transport in via proton symport (periplasm), rxn09384; BiGG XYLt2, XYLt2pp; Rhea 28959, 28960, 28961, 28962; also called D-xylose proton-symporter; D-xylose transport in via proton symport; xyloside transporter; obsolete duplicate of rxn05671
Xylose [inside] <=> Xylose [outside]
  D-xylose transport via diffusion (extracellular to periplasm), rxn09385; BiGG U170, XYLt, XYLtex; also called D-xylose reversible transport; D-xylose transport via diffusion; Transport of D-xylose
H+ [outside] + L-Lyxulose [outside] <=> H+ [inside] + L-Lyxulose [inside]
  L-xylulose transport in via proton symport (periplasm), rxn09386; BiGG XYLUt2pp; also called L-xylulose transport in via proton symport
L-Lyxulose [inside] <=> L-Lyxulose [outside]
  L-xylulose transport via diffusion (extracellular to periplasm), rxn09387; BiGG XYLUtex; also called L-xylulose transport via diffusion
Zn2+ [inside] + H+ [outside] <=> Zn2+ [outside] + H+ [inside]
  TRANS-RXN0-200.cp, rxn09389; MetaCyc TRANS-RXN0-200; BiGG ZN2t3pp; Rhea 28839, 28840, 28841, 28842; also called TRANS-RXNBWI-115525; Zn2+:proton antiport; zinc (Zn+2) transport out via proton antiport
Zn2+ [inside] <=> Zn2+ [outside]
  zinc (Zn+2) transport via diffusion (extracellular to periplasm), rxn09390; MetaCyc RXN0-12; BiGG ZN2tpp, Zn2tex; Rhea 29351, 29352, 29353, 29354; also called RXN0-12.ce; RXN0-12.cp; zinc (Zn+2) transport via diffusion; zinc transport in via permease (no H+)
Zn2+ [outside] <=> Zn2+ [inside]
  RXN0-12.cp, rxn09391; MetaCyc RXN0-12; BiGG ZN2tpp, Zn2tex; Rhea 29351, 29352, 29353, 29354; also called RXN0-12.ce; zinc (Zn+2) transport via diffusion; zinc transport in via permease (no H+); obsolete duplicate of rxn09390, rxn28559
H2O [inside] + Spermidine [inside] + Ubiquinone-6 [outside] => 4-Aminobutanal [inside] + 1,3-Propanediamine [inside] + Ubiquinol-6 [outside]
  deoxyhypusine synthase, cytosolic/mitochondrial, rxn09414; BiGG DXHPScm; also called deoxyhypusine synthase
FADH2 [inside] + Iminoaspartate [outside] => FAD [inside] + L-Aspartate [outside]
  Aspartate oxidase, rxn09483; BiGG ASPOcm, U99
GDP-mannose [inside] + Dolichyl phosphate [inside] <=> GDP [inside] + Dolichyl phosphate D-mannose [outside]
  Dolichyl-phosphate D-mannosyltransferase, rxn09510; BiGG DOLPMTcer
NADH [inside] + H+ [inside] + Ubiquinone-6 [outside] => NAD [inside] + Ubiquinol-6 [outside]
  NADH dehydrogenase, cytosolic/mitochondrial, rxn09524; MetaCyc RXN0-5330-YEAST; BiGG NADH2-u6cm; also called NADH dehydrogenase
Formate [inside] + H+ [inside] + Ubiquinone-6 [outside] => CO2 [inside] + Ubiquinol-6 [outside]
  formate  dehydrogenase, cytosolic/mitochondrial, rxn09525; BiGG FDNG; also called formate dehydrogenase
1.5 H+ [outside] + 2 Cytochrome c3+ [outside] + Ubiquinol-6 [outside] <=> 1.5 H+ [inside] + 2 Cytochrome c2+ [outside] + Ubiquinone-6 [outside]
  ubiquinol-6 cytochrome c reductase, rxn09526; BiGG CYOR_u6m
O2 [inside] + 2 H+ [inside] + 4 Cytochrome c2+ [inside] <=> 2 H2O [inside] + 2 H+ [outside] + 4 Cytochrome c3+ [inside]
  Cytochrome c oxidase subunit 1, rxn09527; BiGG COX1
S-Dihydroorotate [inside] + Ubiquinone-6 [outside] => Orotate [inside] + Ubiquinol-6 [outside]
  dihydoorotic acid (ubiquinone-6), irreversible, rxn09563; BiGG DHORD4, DHORD4i; also called dihydoorotic acid (ubiquinone-6)
Supraene [inside] <=> Supraene [outside]
  squalene endoplamic reticular transport, rxn09639; BiGG SQLter; also called squalene transport
Squalene 2,3-oxide [outside] <=> Squalene 2,3-oxide [inside]
  Squalene-2,3-epoxide endoplamic reticular transport, rxn09640; BiGG SQ23EPXter; also called Squalene-2,3-epoxide transport
O2 [inside] <=> O2 [outside]
  O2  transport, endoplasmic reticulum, rxn09641; dG'0 0.0 +/- 0.0 kcal/mol (Group contribution); MetaCyc TRANS-RXN0-474; BiGG O2t, O2t5i, O2ter, O2tex, O2tm, O2tpp; also called EX_o2_e; O2 transport; O2 transport (diffusion); O2 transport in via diffusion; obsolete duplicate of rxn05468, rxn09031, rxn09032, rxn09734, rxn31180, rxn31196, rxn32715, rxn32722, rxn34182, rxn34543
Mannan [inside] <=> Mannan [outside]
  mannan endoplasmic reticulum transport via diffusion, rxn09642; BiGG MANNANter; also called mannan transport via diffusion
H2O [inside] <=> H2O [outside]
  H2O endoplasmic reticulum transport, rxn09643; dG'0 0.0 +/- 0.0 kcal/mol (Group contribution); MetaCyc RXN-22387, TRANS-RXN-145, TRANS-RXN0-547, TRANS-RXN0-603; BiGG H2Ot, H2Ot5, H2Oter, H2Otex, H2Otm, H2Otn; Rhea 29667, 29668, 29669, 29670; also called EX_h2o_e; H2O transport; H2O transport via diffusion; H2Otransportviadiffusion; obsolete duplicate of rxn05319, rxn08686, rxn08687, rxn09745, rxn09812, rxn09838, rxn09874, rxn31175, rxn33306, rxn34181
D-glucose-6-phosphate [inside] <=> D-glucose-6-phosphate [outside]
  glucose 6-phosphate endoplasmic reticular transport via diffusion, rxn09644; BiGG G6Pt6_2pp, G6Pter, G6Ptex; also called Glucose-6-phosphate transport via phosphate antiport; glucose 6-phosphate transport via diffusion; obsolete duplicate of rxn08570, rxn13641
5,7,22,24(28)-Ergostatetraenol [inside] <=> 5,7,22,24(28)-Ergostatetraenol [outside]
  Ergosta-5,6,22,24,(28)-tetraen-3beta-ol endoplamic reticular transport, rxn09645; BiGG AUS1_8, ERGTETROLter; also called ATP-dependent permease AUS1; Ergosta-5,6,22,24,(28)-tetraen-3beta-ol transport
Ergosterol [outside] <=> Ergosterol [inside]
  ergosterol endoplasmic reticular transport, rxn09646; BiGG AUS1_1, ERGSTt, ERGSTter; also called ATP-dependent permease AUS1; ergosterol reversible transport; ergosterol transport
H+ [inside] + Dolichyl phosphate [inside] <=> H+ [outside] + Dolichyl phosphate [outside]
  dolichol phosphate endoplasmic reticular transport via proton symport, rxn09647; BiGG DOLPt2er; also called dolichol phosphate transport via proton symport
6-phospho-D-glucono-1-5-lactone [inside] <=> 6-phospho-D-glucono-1-5-lactone [outside]
  6-phospho-D-glucono-1,5-lactone endoplasmic reticular transport via diffusion, rxn09648; BiGG 6PGLter; also called 6-phospho-D-glucono-1,5-lactone transport via diffusion
Zymosterol [outside] <=> Zymosterol [inside]
  ATP-dependent permease AUS1, rxn09649; BiGG AUS1_2, ZYMSTt; also called zymosterol reversible transport
Xylose [outside] <=> Xylose [inside]
  Transport of D-xylose, extracellular, rxn09650; BiGG U170, XYLt, XYLtex; also called D-xylose reversible transport; D-xylose transport via diffusion; Transport of D-xylose; obsolete duplicate of rxn09385, rxn32426, rxn32428
Xylitol [outside] <=> Xylitol [inside]
  TRANS-RXNAVI-26433.ce.brachyexp.XYLITOL_XYLITOL, rxn09651; MetaCyc RXN3O-9904; BiGG XYLTt; also called Xylitol transport via passive diffusion; xylitol uniport
XAN [outside] <=> XAN [inside]
  Transport of xanthine, extracellular, rxn09652; MetaCyc TRANS-RXN0-561; BiGG U202, XANt, XANtex, XANtpp; also called EX_xan_e; Transport of xanthine; xanthine reversible transport; xanthine transport via diffusion; obsolete duplicate of rxn09378, rxn09379
2 H+ [outside] + Urea [outside] <=> 2 H+ [inside] + Urea [inside]
  Urea active transporter, rxn09653; BiGG DUR3, UREA2t2; also called urea reversible transport via proton symport (2 H+)
Myristic acid [outside] <=> Myristic acid [inside]
  TRANS-RXNAVI-26408.ce.brachyexp.CPD-7836_CPD-7836, rxn09654; BiGG FA140tp, TTDCAt, TTDCAtex, TTDCAtexi, TTDCAtr, U208; Rhea 45252, 45253, 45254, 45255; also called Tetradecanoate (n-C14:0) transport in via uniport; Tetradecanoate transport via diffusion; Tetradecanoate transport via facilitated irreversible diffusion; Transport of fatty acids; obsolete duplicate of rxn09331, rxn09852
H+ [outside] + TRHL [outside] <=> H+ [inside] + TRHL [inside]
  TRANS-RXNAVI-26524.ce.brachyexp.TREHALOSE_TREHALOSE, rxn09655; BiGG TREt2, TREt2v, U168; also called Transport of trehalose; trehalose transport in via proton symporter; trehalose transport via proton symport
H+ [outside] + Thymine [inside] <=> H+ [inside] + Thymine [outside]
  Transport of thymine, extracellular, rxn09656; BiGG THYMt3pp, THYMt3r, U220; also called Transport of thymine; thymine reversible transport via proton antiport; thymine transport out via proton antiport; obsolete duplicate of rxn09308
H+ [outside] + Thiamin [outside] <=> H+ [inside] + Thiamin [inside]
  Thiamine transporter, rxn09657; BiGG THI7, THM2t2, THMt2, YOR071C, YOR192C; also called Thiamine transport in via proton symport
H+ [outside] + Sucrose [outside] <=> H+ [inside] + Sucrose [inside]
  TRANS-RXNAVI-26524.ce.brachyexp.SUCROSE_SUCROSE, rxn09658; MetaCyc TRANS-RXN-244; BiGG SUCRt2, U154; also called Transport of sucrose; sucrose transport in via proton symport
Spermine [outside] <=> Spermine [inside]
  Transport of spermine, extracellular, rxn09659; BiGG SPRMti, U225; also called Transport of spermine; spermine irreversible uniport
H+ [outside] + Spermidine [outside] <=> H+ [inside] + Spermidine [inside]
  Transport of spermidine, extracellular, rxn09660; BiGG SPMDt2, U172; also called Transport of spermidine; spermidine transport in via proton symport; spermidine:proton symporter (irreversible)
D-Gulitol [outside] <=> D-Gulitol [inside]
  L-sorbitol transport via passive diffusion, rxn09661; BiGG SBT_Lt
Sorbitol [outside] <=> Sorbitol [inside]
  TRANS-RXNBWI-115432.ce, rxn09662; BiGG SBT_Dt, SBTtex; also called D-sorbitol transport via diffusion; D-sorbitol transport via passive diffusion; obsolete duplicate of rxn09243, rxn38751
H+ [outside] + D-Ribose [outside] <=> H+ [inside] + D-Ribose [inside]
  TRANS-RXNAVI-26524.ce.brachyexp.CPD-10330_CPD-10330, rxn09663; BiGG RIBt2, U167; also called Transport of ribose; ribose transport in via proton symporter
H+ [outside] + Peptide [outside] <=> H+ [inside] + Peptide [inside]
  Peptide transporter PTR2, rxn09664; BiGG PEPDt3, PTR2_3; also called peptide transport in via proton symport
Adenosine 3-5-bisphosphate [outside] <=> Adenosine 3-5-bisphosphate [inside]
  Transport of adenosine 3',5'-bisphosphate, extracellular, rxn09665; BiGG PAPt, PAPtm, U218; also called Adenosine 3',5'-bisphosphate transport; PAP reversible uniport; Transport of adenosine 3',5'-bisphosphate
octadecynoate [outside] <=> octadecynoate [inside]
  Octadecynoate (n-C18:2) transport in via uniport, rxn09667; BiGG OCDCYAt
octadecenoate [outside] <=> octadecenoate [inside]
  Octadecenoate (n-C18:1) transport in via uniport, rxn09668; BiGG OCDCEAt, OCDCEAtexi; also called Octadecenoate (n-C18:1) transport via facilitated irreversible diffusion; fatty acid transport (18:1(11Z)); obsolete duplicate of rxn09035, rxn34367
ocdca [outside] <=> ocdca [inside]
  TRANS-RXNAVI-26408.ce.brachyexp.STEARIC_ACID_STEARIC_ACID, rxn09669; BiGG OCDCAt, OCDCAtexi, U211; Rhea 39807, 39808, 39809, 39810; also called Octadecanoate (n-C18:0) transport in via uniport; Octadecanoate transport via facilitated irreversible diffusion; Transport of fatty acids; fatty acid transport (18:0); obsolete duplicate of rxn09034, rxn34366
H+ [outside] + Nicotinamide ribonucleotide [outside] <=> H+ [inside] + Nicotinamide ribonucleotide [inside]
  Transport of nicotinamide mononucleotide, extracellular, rxn09670; BiGG NMNTP, NMNt2m, NMNt2p, U173; also called NMN transport via proton symport; Transport of nicotinamide mononucleotide; nmntp
H+ [outside] + S-Methyl-L-methionine [outside] <=> H+ [inside] + S-Methyl-L-methionine [inside]
  S-methylmethionine permease 1, rxn09671; BiGG MMETt2, MMETt2pp, MMP1; also called S-methylmethionine permease; obsolete duplicate of rxn08944
L-Methionine [outside] + H+ [outside] <=> L-Methionine [inside] + H+ [inside]
  TRANS-RXNBWI-115637.ce.maizeexp.MET_MET, rxn09672; MetaCyc RXN-14652; BiGG AGP1_8, BAP2_4, BAP3_4, GAP1_12, GNP1_5, METt2m; also called General amino acid permease AGP1; L-methionine reversible transport via proton symport; L-methionine transport in/out via proton symport; L-methionine:proton symport
H+ [outside] + Maltose [outside] <=> H+ [inside] + Maltose [inside]
  TRANS-RXNAVI-26524.ce.brachyexp.CPD-3609_CPD-3609, rxn09673; MetaCyc TRANS-RXN-245; BiGG MAL11, MALTt2, MPH2, MPH3; also called General alpha-glucoside permease; maltose ABC transporter permease protein; maltose transport in via proton symport
L-Lysine [outside] + H+ [outside] <=> L-Lysine [inside] + H+ [inside]
  TRANS-RXNBWI-115637.ce.maizeexp.LYS_LYS, rxn09674; MetaCyc TRANS-RXN-58; BiGG GAP1_20, LYP1, LYSt2m, LYSt2pp, LYSt2r; Rhea 28911, 28912, 28913, 28914; also called General amino-acid permease GAP1; L-lysine reversible transport via proton symport; L-lysine transport in via proton symport; L-lysine:proton symport; obsolete duplicate of rxn08854, rxn09740
hexadecenoate [outside] <=> hexadecenoate [inside]
  hexadecenoate (n-C16:1) transport in via uniport, rxn09675; BiGG FA161tp, HDCEAt, HDCEAtexi; also called Hexadecenoate transport via facilitated irreversible diffusion; fatty acid transport; fatty acid transport (16:1(9Z)); obsolete duplicate of rxn08705, rxn09846, rxn34365
Palmitate [outside] <=> Palmitate [inside]
  TRANS-RXNAVI-26408.ce.brachyexp.PALMITATE_PALMITATE, rxn09676; BiGG FA160tp, HDCAt, HDCAtex, HDCAtexi, U209; Rhea 45256, 45257, 45258, 45259; also called Hexadecanoate (n-C16:0) transport in via uniport; Hexadecanoate transport via diffusion; Hexadecanoate transport via facilitated irreversible diffusion; Transport of fatty acids; obsolete duplicate of rxn08704, rxn09848, rxn31182
Oxidized glutathione [outside] <=> Oxidized glutathione [inside]
  Transport of oxidized glutathione, extracellular, rxn09677; BiGG GTHOXtex, GTHOXti, U224; also called Transport of oxidized glutathione; glutathione (ox) transport via diffusion; oxidized glutathione irreversible uniport; obsolete duplicate of rxn08674, rxn33119, rxn33123
L-Glutamine [outside] + H+ [outside] <=> L-Glutamine [inside] + H+ [inside]
  TRANS-RXNBWI-115637.ce.maizeexp.GLN_GLN, rxn09678; BiGG AGP1_4, DIP5_6, GAP1_8, GLNt2, GLNt2n, GLNt2r; also called General amino acid permease AGP1; L-glutamine reversible transport via proton symport; L-glutamine transport out via proton symport; amino acid transporter (gln-L)
D-Glucose [outside] <=> D-Glucose [inside]
  Galactose transporter, rxn09679; MetaCyc TRANS-RXN0-574; BiGG GAL2_1, GLCt1, GLCtex, GLCtexi, GLCtv, HXT10_1; Rhea 60376, 60377, 60378, 60379; also called D-glucoseMaltotriose transport via diffusion irreversible; EX_glc_e; glucose transport; glucose transport (uniport); obsolete duplicate of rxn08617, rxn09875
Glycolaldehyde [outside] <=> Glycolaldehyde [inside]
  RXN0-1683.ce.maizeexp.GLYCOLALDEHYDE_GLYCOLALDEHYDE, rxn09680; dG'0 0.0 +/- 0.6 kcal/mol (Group contribution); BiGG GCALDt, GCALDtm, U215; also called Glycoaldehydye reversible transport; glycoaldehyde transport
H+ [outside] + D-Fructose [outside] <=> H+ [inside] + D-Fructose [inside]
  D-fructose transport in via proton symport, rxn09681; BiGG FRUt2
Formate [outside] <=> Formate [inside]
  Transport of formate, extracellular, rxn09682; MetaCyc TRANS-RXN-1; BiGG FORt, FORtex, FORtm, FORtppi, U203; Rhea 29679, 29680, 29681, 29682; also called EX_for_e; JM_Cre_779; TRANS-RXN-1.cp; Transport of formate; obsolete duplicate of rxn08525, rxn08526, rxn09754, rxn34095
Ethanol [outside] <=> Ethanol [inside]
  Transport of ethanol, extracellular, rxn09683; MetaCyc TRANS-RXN0-546; BiGG ETOHt, ETOHt1, ETOHtex, ETOHtm, U111, U204; Rhea 35267, 35268, 35269, 35270; also called EX_etoh_e; Passive diffusion of ethanol; Transport of ethanol; ethanol diffusion; obsolete duplicate of rxn08428, rxn09764, rxn33481, rxn34210
Ergosterol [outside] <=> Ergosterol [inside]
  ATP-dependent permease AUS1, rxn09684; BiGG AUS1_1, ERGSTt, ERGSTter; also called ergosterol reversible transport; ergosterol transport; obsolete duplicate of rxn09646
H+ [outside] + Deoxyuridine [outside] <=> H+ [inside] + Deoxyuridine [inside]
  Transport of deoxyuridine, extracellular, rxn09685; MetaCyc TRANS-RXN-108F; BiGG DURIt2, DURIt2pp, U184, U190, U200; Rhea 29967, 29968, 29969, 29970; also called TRANS-RXN-108F.cp; Transport of deoxyuridine; deoxyuridine transport in via proton symport; deoxyuridine:proton symport; obsolete duplicate of rxn08376
TTP [outside] <=> TTP [inside]
  TRANS-RXNAVI-26378.ce.brachyexp.TTP_TTP, rxn09686; BiGG DTTPt, U219; also called Transport of dTTP; dTTP reversible uniport
H+ [outside] + Deoxyinosine [outside] <=> H+ [inside] + Deoxyinosine [inside]
  Transport of deoxyinosine, extracellular, rxn09687; MetaCyc TRANS-RXN-108E; BiGG DINSt2, DINSt2pp, U180, U196; Rhea 29971, 29972, 29973, 29974; also called TRANS-RXN-108E.cp; Transport of deoxyinosine; deoxyinosine transport in via proton symport; deoxyinosine:proton symport; obsolete duplicate of rxn08343
H+ [outside] + Deoxyguanosine [outside] <=> H+ [inside] + Deoxyguanosine [inside]
  Transport of deoxyguanosine, extracellular, rxn09688; MetaCyc TRANS-RXN-475; BiGG DGSNt2, DGSNt2pp, U181, U197; also called Transport of deoxyguanosine; deoxyguanosine transport in via proton symport; deoxyguanosine:proton symport; obsolete duplicate of rxn08323
H+ [outside] + 7-8-Diaminononanoate [outside] <=> H+ [inside] + 7-8-Diaminononanoate [inside]
  Transport of 7,8-diaminononanoate, extracellular, rxn09689; BiGG DANNt2, U223; also called 7,8-Diaminononanoate reversible transport via proton symport; Transport of 7,8-diaminononanoate
H+ [outside] + L-Cysteine [outside] <=> H+ [inside] + L-Cysteine [inside]
  TRANS-RXNBWI-115637.ce.maizeexp.CYS_CYS, rxn09690; BiGG BAP2_1, BAP3_1, CYSt2, CYSt2r, GAP1_6, GNP1_2; also called L-cysteine reversible transport via proton symport
Carnitine [outside] <=> Carnitine [inside]
  General amino acid permease AGP2, rxn09691; BiGG AGP2, CRNt, CRNtex, CRNtim, CRNtp, U124; Rhea 34959, 34960, 34961, 34962; also called L-carnitine reversible transport; L-carnitine transport via diffusion; Transport of carnitine; carnitine transport into peroxsiome; obsolete duplicate of rxn08265, rxn09773, rxn09858
H+ [outside] + Choline [outside] <=> H+ [inside] + Choline [inside]
  Choline transport protein, rxn09692; MetaCyc TRANS-RXN-99; BiGG CHLt2, CHLt2pp, CHLt2r, HNM1; Rhea 28843, 28844, 28845, 28846; also called TRANS-RXN-99.cp; choline transport via proton symport; choline transport via proton symport, reversible; choline:proton symport; obsolete duplicate of rxn08213
H+ [outside] + BIOT [outside] <=> H+ [inside] + BIOT [inside]
  Biotin uptake, rxn09693; BiGG BIO5, BTNt2i, VHT1
L-Arabinose [outside] <=> L-Arabinose [inside]
  L-arabinoase extracellular transport, rxn09695; BiGG ARAB-Lt, ARBtex; also called L-arabinoase transport; L-arabinose transport via diffusion; obsolete duplicate of rxn08142
S-Adenosyl-L-methionine [outside] + H+ [outside] <=> S-Adenosyl-L-methionine [inside] + H+ [inside]
  S-adenosylmethionine permease SAM3, rxn09696; BiGG AMETt2, SAM3; also called S-adenosyl-L-methionine transport in via proton symport
Allantoate [outside] <=> Allantoate [inside]
  Allantoate permease, rxn09697; BiGG ALLTTti, DAL5; also called allantoate irreversible uniport; allantoate transport via diffusion
Allantoin [outside] <=> Allantoin [inside]
  Allantoin permease, rxn09698; MetaCyc TRANS-RXN0-557; BiGG ALLTNtex, ALLTNti, DAL4; also called allantoin irreversible uniport; allantoin transport via diffusion; obsolete duplicate of rxn08117
2-Oxoglutarate [inside] + L-Malate [outside] <=> 2-Oxoglutarate [outside] + L-Malate [inside]
  a-ketoglutarate/malate translocator, extracellular, rxn09699; BiGG AKGMAL, U155; also called TRANS-RXN4LZ-5.cd; a-ketoglutarate/malate translocator; alpha-ketoglutarate/malate transporter
Acetaldehyde [outside] <=> Acetaldehyde [inside]
  Transport of acetaldehyde, extracellular, rxn09700; BiGG ACALDt, ACALDtex, ACALDtm, ACALDtpp, U216; also called EX_acald_e; Transport of acetaldehyde; acetaldehyde diffusion; acetaldehyde reversible transport; obsolete duplicate of rxn08032, rxn08033, rxn13212, rxn34463
H+ [outside] + 8-Amino-7-oxononanoate [outside] <=> H+ [inside] + 8-Amino-7-oxononanoate [inside]
  Transport of 8-amino-7-oxononanoate, extracellular, rxn09701; BiGG 8AONNt2, U222; also called 8-Amino-7-oxononanoate reversible transport via proton symport; Transport of 8-amino-7-oxononanoate
H+ [outside] + 5-Aminolevulinate [outside] <=> H+ [inside] + 5-Aminolevulinate [inside]
  GABA-specific permease, rxn09702; dG'0 0.0 +/- 1.1 kcal/mol (Group contribution); BiGG 5AOPt2, UGA4_2; also called 5-Amino-4-oxopentanoate transport in via proton symport; 5-Aminolevulinate transport in via proton symport
ps_BS [inside] <=> ps_BS [outside]
  phosphatidylserine Golgi transport, yeast-specific, rxn09703; BiGG PStg_SC, PStm_SC, PStv_SC; also called phosphatidylserine transport, yeast-specific
Phosphatidylethanolamine [inside] <=> Phosphatidylethanolamine [outside]
  phosphatidylethanolamine Golgi transport, yeast-specific, rxn09704; BiGG PEtg_SC, PEtm_SC, PEtv_SC; also called phosphatidylethanolamine transport, yeast-specific
GDP [outside] + H+ [inside] <=> GDP [inside] + H+ [outside]
  GDP Golgi transport via proton anitport, rxn09705; BiGG GDPt3g; also called GDP transport via proton anitport
CO2 [inside] <=> CO2 [outside]
  CO2 Golgi transport, rxn09706; dG'0 0.0 +/- 0.0 kcal/mol (Group contribution); MetaCyc TRANS-RXN0-545; BiGG CO2t, CO2tex, CO2tg, CO2tm, CO2tn, CO2tp; also called CO2 transport; CO2 transport (diffusion); CO2 transport out via diffusion; CO2 transport via diffusion; obsolete duplicate of rxn05467, rxn08237, rxn08238, rxn09775, rxn09821, rxn09860, rxn09876, rxn31163, rxn33396
H+ [inside] + L-Valine [inside] <=> H+ [outside] + L-Valine [outside]
  Valine reversible mitochondrial transport via proton symport, rxn09707; dG'0 0.0 +/- 1.2 kcal/mol (Group contribution); BiGG AGP1_11, BAP2_8, BAP3_8, GAP1_17, VALt2, VALt2m; also called Amino acid transporter (val-L); L-valine reversible transport via proton symport; L-valine transport in via proton symport; Valine reversible transport via proton symport; obsolete duplicate of rxn05669, rxn09374, rxn34418
H+ [inside] + L-Threonine [inside] <=> H+ [outside] + L-Threonine [outside]
  threonine mitochondrial transport via proton symport, rxn09710; dG'0 0.0 +/- 1.2 kcal/mol (Group contribution); MetaCyc TRANS-RXN-72; BiGG AGP1_13, GAP1_19, GNP1_7, TAT1_5, THRt2, THRt2m; Rhea 28883, 28884, 28885, 28886; also called Amino acid transporter (thr-L); General amino acid permease AGP1; L-threonine reversible transport via proton symport; L-threonine transport in via proton symport; obsolete duplicate of rxn05300, rxn09305, rxn34410
Tetrahydrofolate [inside] <=> Tetrahydrofolate [outside]
  Transport of tetrahydrofolate, mitochondrial, rxn09711; BiGG THFtm, U114; also called 5,6,7,8-Tetrahydrofolate transport, diffusion; Transport of tetrahydrofolate; folate monoglutamate transport
Succinate [inside] + Fumarate [outside] <=> Succinate [outside] + Fumarate [inside]
  Succinate/fumarate mitochondrial transporter, rxn09712; MetaCyc TRANS-RXN-106; BiGG SFC1, SUCFUMt, SUCFUMtdc, SUCFUMtm, SUCFUMtpp; Rhea 29323, 29324, 29325, 29326; also called Succinate/fumarate transporter; TRANS-RXN-106.cp; fumarate:succinate antiport; succinate-fumarate antiport; obsolete duplicate of rxn09273, rxn10159, rxn34272
Phosphate [outside] + Succinate [inside] <=> Phosphate [inside] + Succinate [outside]
  Mitochondrial dicarboxylate transporter, rxn09713; BiGG DIC1_3, SUCCtm; also called dicarboxylate transporter; succinate transport
Riboflavin [inside] <=> Riboflavin [outside]
  riboflavin transport (Mitochondrial membrane), rxn09715; MetaCyc TRANS-RXN2G6Z-79; BiGG RIBFLVtm, U138; Rhea 35015, 35016, 35017, 35018; also called Riboflavin permease; Riboflavin reversible transport; Riboflavin transport; TRANS-RXNBWI-2.cd; obsolete duplicate of rxn05224, rxn33018, rxn34403, rxn38697
Quinolinate [inside] <=> Quinolinate [outside]
  Transport of pyridine-2,3-dicarboxylate, mitochondrial, rxn09716; BiGG QULNtm, U147; also called Quinolinate reversible transport; Transport of pyridine-2,3-dicarboxylate
Pyruvate [inside] + H+ [inside] <=> Pyruvate [outside] + H+ [outside]
  Transport of pyruvate, mitochondrial, rxn09717; dG'0 0.0 +/- 0.8 kcal/mol (Group contribution); MetaCyc TRANS-RXN-335; BiGG JEN1_2, PYRt2, PYRt2m, PYRt2p, PYRt2r, PYRt2rpp; Rhea 64720, 64721, 64722, 64723; also called Pyruvate transport via proton symport; Transport of pyruvate; pyruvate reversible transport via proton symport; pyruvate transport in via proton symport; obsolete duplicate of rxn05469, rxn09217, rxn09832
ps_BS [inside] <=> ps_BS [outside]
  phosphatidylserine mitochondrial  transport, yeast-specific, rxn09718; BiGG PStg_SC, PStm_SC, PStv_SC; also called phosphatidylserine transport, yeast-specific; obsolete duplicate of rxn09703, rxn09871
PRPP [inside] <=> PRPP [outside]
  Transport of 5-phospho-alpha-D-ribose 1-diphosphate, mitochondrial, rxn09719; BiGG PRPPtm, U145; also called PRPP reversible transport; Transport of 5-phospho-alpha-D-ribose 1-diphosphate
L-Proline [inside] <=> L-Proline [outside]
  Transport of L-proline, mitochondrial, rxn09720; BiGG PROtex, PROtm, U120; also called EX_pro_L_e; L-proline transport via diffusion; L-proline transport, diffusion; Transport of L-proline; obsolete duplicate of rxn09193, rxn10945, rxn33419, rxn33420
ProtoporphyrinogenIX [inside] <=> ProtoporphyrinogenIX [outside]
  protoporphyrinogen IX mitochondrial transport, rxn09721; BiGG PPPG9tm; also called protoporphyrinogen IX transport
Phosphate [inside] + hydroxide ion [outside] <=> Phosphate [outside] + hydroxide ion [inside]
  phosphate transport via hydroxide ion symport, mitochondrial, rxn09722; BiGG PIt5m; also called phosphate transport via hydroxide ion symport
Phosphatidylethanolamine [inside] <=> Phosphatidylethanolamine [outside]
  phosphatidylethanolamine mitochondrial transport, yeast-specific, rxn09725; BiGG PEtg_SC, PEtm_SC, PEtv_SC; also called phosphatidylethanolamine transport, yeast-specific; obsolete duplicate of rxn09704, rxn09873
Phosphatidate, yeast-specific [inside] <=> Phosphatidate, yeast-specific [outside]
  phosphatidate reversible transport, mitochondrial, yeast-specific, rxn09726; BiGG PAtm_SC; also called phosphatidate reversible transport, yeast-specific
Adenosine 3-5-bisphosphate [inside] <=> Adenosine 3-5-bisphosphate [outside]
  Adenosine 3',5'-bisphosphate mitochondrial transport, rxn09727; BiGG PAPt, PAPtm, U218; also called Adenosine 3',5'-bisphosphate transport; PAP reversible uniport; Transport of adenosine 3',5'-bisphosphate; obsolete duplicate of rxn09665
Pantoate [inside] <=> Pantoate [outside]
  pantothenate mitochondrial transport, rxn09728; BiGG PANTtm; also called pantothenate transport
Phosphopantetheine [inside] <=> Phosphopantetheine [outside]
  Transport of pantetheine 4'-phosphate, mitochondrial, rxn09729; BiGG PAN4Ptm, U143; also called Transport of pantetheine 4'-phosphate; panthetheine 4'-phosphate reversible transport
2-Oxoglutarate [outside] + Oxaloglutarate [inside] <=> 2-Oxoglutarate [inside] + Oxaloglutarate [outside]
  Mitochondrial 2-oxodicarboxylate carrier 1, rxn09730; BiGG ODC1, ODC2, OXO2Ctm; also called 2-oxodicarboxylate carrier 1; 2-oxodicarboylate transporter
Ornithine [outside] + H+ [inside] <=> Ornithine [inside] + H+ [outside]
  Mitochondrial ornithine carrier protein, rxn09731; BiGG ORNt3m, ORT1; Rhea 70791, 70792, 70793, 70794; also called ornithine carrier protein; ornithine transport via proton antiport
Farnesylfarnesylgeraniol [inside] <=> Farnesylfarnesylgeraniol [outside]
  all-trans-Octaprenyl diphosphate, rxn09732
Oxaloacetate [inside] + H+ [inside] <=> Oxaloacetate [outside] + H+ [outside]
  Mitochondrial oxaloacetate transport protein, rxn09733; dG'0 0.0 +/- 1.0 kcal/mol (Group contribution); BiGG OAAt2m, OAC1; also called oxaloacetate transport; oxaloacetate transport protein
O2 [inside] <=> O2 [outside]
  Transport of O2, mitochondrial, rxn09734; dG'0 0.0 +/- 0.0 kcal/mol (Group contribution); MetaCyc TRANS-RXN0-474; BiGG O2t, O2t5i, O2ter, O2tex, O2tm, O2tpp; also called EX_o2_e; O2 transport; O2 transport (diffusion); O2 transport in via diffusion; obsolete duplicate of rxn05468, rxn09031, rxn09032, rxn09641, rxn31180, rxn31196, rxn32715, rxn32722, rxn34182, rxn34543
H+ [inside] + Nicotinamide ribonucleotide [inside] <=> H+ [outside] + Nicotinamide ribonucleotide [outside]
  NMN mitochondrial transport via proton symport, rxn09735; BiGG NMNTP, NMNt2m, NMNt2p, U173; also called NMN transport via proton symport; Transport of nicotinamide mononucleotide; nmntp; obsolete duplicate of rxn09670, rxn09834
NH3 [inside] <=> NH3 [outside]
  TRANS-RXN4LZ-7057.cm, rxn09736; dG'0 0.0 +/- 0.0 kcal/mol (Group contribution); MetaCyc RXN-9615, TRANS-RXN-173, TRANS-RXN0-206, TRANS-RXN0-544; BiGG MEP1, MEP2, MEP3, NH3t, NH4t, NH4tex; Rhea 28747, 28748, 28749, 28750; also called Ammonia transport via diffusion; Ammonium transporter MEP1; EX_nh4_e; NH3 transport; obsolete duplicate of rxn05466, rxn08986, rxn08987, rxn09835, rxn13364, rxn29187, rxn29241, rxn29242, rxn39085
5-10-Methylenetetrahydrofolate [inside] <=> 5-10-Methylenetetrahydrofolate [outside]
  Transport of 5,10-methylenetetrahydrofolate, mitochondrial, rxn09737; BiGG MLTHFtm, U115; also called 5,10-Methylenetetrahydrofolate transport, diffusion; Transport of 5,10-methylenetetrahydrofolate
L-Methionine [outside] + H+ [outside] <=> L-Methionine [inside] + H+ [inside]
  methionine mitochondrial transport via proton symport, rxn09738; MetaCyc RXN-14652; BiGG AGP1_8, BAP2_4, BAP3_4, GAP1_12, GNP1_5, METt2m; also called General amino acid permease AGP1; L-methionine reversible transport via proton symport; L-methionine transport in/out via proton symport; L-methionine:proton symport; obsolete duplicate of rxn09672
Phosphate [outside] + L-Malate [inside] <=> Phosphate [inside] + L-Malate [outside]
  Mitochondrial dicarboxylate transporter, rxn09739; BiGG DIC1_2, MALtm; also called dicarboxylate transporter; malate transport
L-Lysine [inside] + H+ [inside] <=> L-Lysine [outside] + H+ [outside]
  Lysine mitochondrial transport via proton symport, rxn09740; MetaCyc TRANS-RXN-58; BiGG GAP1_20, LYP1, LYSt2m, LYSt2pp, LYSt2r; Rhea 28911, 28912, 28913, 28914; also called General amino-acid permease GAP1; L-lysine reversible transport via proton symport; L-lysine transport in via proton symport; L-lysine:proton symport; obsolete duplicate of rxn08854, rxn09674
Indoleacetate [inside] <=> Indoleacetate [outside]
  indole-3-acetate mitochondrial transport via diffusion, rxn09741; BiGG IND3ACtm; also called TRANS-RXNBWI-115356.ce; indole-3-acetate transport via diffusion
Indoleacetaldehyde [inside] <=> Indoleacetaldehyde [outside]
  indole-3-acetaldehyde mitochondrial transport via diffusion, rxn09742; BiGG ID3ACALDt, ID3ACALDtm; also called Indoleacetaldehyde transport; indole-3-acetaldehyde transport via diffusion
HMG-CoA [inside] <=> HMG-CoA [outside]
  Transport of (S)-3-hydroxy-3-methylglutaryl-CoA, mitochondrial, rxn09743; BiGG HMGCOAtm, U140; also called Hydroxymethylglutaryl-CoA reversible transport; Transport of (S)-3-hydroxy-3-methylglutaryl-CoA
H+ [outside] + L-Histidine [outside] <=> H+ [inside] + L-Histidine [inside]
  histidine mitochondrial transport via proton symport, rxn09744; MetaCyc RXN-14653; BiGG AGP1_5, GAP1_9, HIP1, HISt2, HISt2m, HISt2r; Rhea 37047, 37048, 37049, 37050; also called Amino acid transporter (his-L); General amino acid permease AGP1; L-histidine reversible transport via proton symport; L-histidine transport in via proton symport; obsolete duplicate of rxn05299, rxn08719, rxn34384
H2O [inside] <=> H2O [outside]
  TRANS-RXNBWI-115401.cm.maizeexp.OH_OH, rxn09745; dG'0 0.0 +/- 0.0 kcal/mol (Group contribution); MetaCyc RXN-22387, TRANS-RXN-145, TRANS-RXN0-547, TRANS-RXN0-603; BiGG H2Ot, H2Ot5, H2Oter, H2Otex, H2Otm, H2Otn; Rhea 29667, 29668, 29669, 29670; also called EX_h2o_e; H2O transport; H2O transport via diffusion; H2Otransportviadiffusion; obsolete duplicate of rxn05319, rxn08686, rxn08687, rxn09643, rxn09812, rxn09838, rxn09874, rxn31175, rxn33306, rxn34181
Guanine [inside] <=> Guanine [outside]
  guanine mitochondrial transport via diffusion, rxn09746; MetaCyc TRANS-RXN0-578; BiGG GUAt, GUAtex, GUAti, GUAtm, GUAtpp; also called EX_gua_e; Guanine transport; Guanine transport via diffusion; Guaninetransport; obsolete duplicate of rxn08682, rxn08683, rxn10142, rxn33172, rxn33177